Thomas2014 - The effect of aspirin resistance on platelet metabolism (constraint-based modelling) (BioModels MODEL1401290000): Fatty acid activation
Organism: an unnamed organism
5 reactions and 4 genes.

1. C160 fatty acid activation (FACOAL160i)
   Coenzyme A cytosol + Hexadecanoate (n-C16:0) cytosol + ATP cytosol -> Palmitoyl-CoA (n-C16:0CoA) cytosol + AMP cytosol + Diphosphate cytosol  (cytosol)
   Genes: 2180 or 2181 or 51703

2. fatty-acid--CoA ligase (FACOAL1821), EC 6.2.1.3
   Coenzyme A cytosol + ATP cytosol + linoleic acid (all cis C18:2) n-6 cytosol <-> linoleic coenzyme A cytosol + AMP cytosol + Diphosphate cytosol  (cytosol)
   Genes: 2180

3. C180 fatty acid activation (FACOAL180i)
   Coenzyme A cytosol + ATP cytosol + octadecanoate (n-C18:0) cytosol -> Stearoyl-CoA (n-C18:0CoA) cytosol + AMP cytosol + Diphosphate cytosol  (cytosol)
   Genes: 2180 or 2181 or 51703

4. C181 fatty acid activation (FACOAL181i)
   Coenzyme A cytosol + octadecenoate (n-C18:1) cytosol + ATP cytosol -> Octadecenoyl-CoA (n-C18:1CoA) cytosol + AMP cytosol + Diphosphate cytosol  (cytosol)
   Genes: 2180 or 2181

5. arachidonic acid activation (FACOAL204i)
   Coenzyme A cytosol + arachidonic acid cytosol + ATP cytosol -> C20:4-CoA cytosol + Diphosphate cytosol + AMP cytosol  (cytosol)
   Genes: 2180 or 2181 or 2182

Genes: 2180, 2181, 51703, 2182